Rnf146 (Ring finger protein 146)
Drosophila melanogaster, UbiBrowser, known E3 ligase substrates

E3 family: RING

Substrates (1):
- Axn (Axin): PMID 30796047
